Relations of Homo sapiens TFAP2D in Comparative Toxicogenomics Database, through Pathway Commons

TFAP2D is affected by aflatoxin B1 [PMID 27153756]; arsenite(3-) [PMID 23974009]; benzo[a]pyrene [PMID 27901495]; bisphenol A [PMID 31601247]; fulvestrant [PMID 31601247]; silicon dioxide [PMID 25895662].